BioModels MODEL1111240001: Huthmacher2010_HumanErythrocyte_MetabolicNetwork (part 2 of 4)

Publication: PMID 20807400

This model is from the article:
Antimalarial drug targets in Plasmodium falciparum predicted by st age-specific metabolic network analysis.
Huthmacher C, Hoppe A, Bulik S, Holzhütter HG. BMC Syst Biol. 2010 Aug 31;4:120. 20807400 ,
Abstract:
BACKGROUND:
Despite enormous efforts to combat malaria the disease still afflicts up to half a billion people each year of which more than one million die. Currently no appro ved vaccine is available and resistances to antimalarials are widely spread. Henc e, new antimalarial drugs are urgently needed. RESULTS:
Here, we present a computational analysis of the metabolism of Plasmodium falcipa rum, the deadliest malaria pathogen. We assembled a compartmentalized metabolic m odel and predicted life cycle stage specific metabolism with the help of a flux b alance approach that integrates gene expression data. Predicted metabolite exchan ges between parasite and host were found to be in good accordance with experiment al findings when the parasite's metabolic network was embedded into that of its h ost (erythrocyte). Knock-out simulations identified 307 indispensable metabolic r eactions within the parasite. 35 out of 57 experimentally demonstrated essential enzymes were recovered and another 16 enzymes, if additionally the assumption was made that nutrient uptake from the host cell is limited and all reactions cataly zed by the inhibited enzyme are blocked. This predicted set of putative drug targ ets, shown to be enriched with true targets by a factor of at least 2.75, was fur ther analyzed with respect to homology to human enzymes, functional similarity to therapeutic targets in other organisms and their predicted potency for prophylax is and disease treatment. CONCLUSIONS:
The results suggest that the set of essential enzymes predicted by our flux balan ce approach represents a promising starting point for further drug development.

- Cholesterol [blood]: symbol C00187_b
- Perillic acid [cytosol_host]: symbol C11924_c_host
- Adipate semialdehyde [cytosol_host]: symbol C06102_c_host
- 1-Phosphatidyl-D-myo-inositol 4,5-bisphosphate [cytosol_host]: symbol C04637_c_host
- Choline phosphate [cytosol_host]: symbol C00588_c_host
- Thiamin triphosphate [cytosol_host]: symbol C03028_c_host
- Phenylacetic acid [cytosol_host]: symbol C07086_c_host
- Cocaine [cytosol_host]: symbol C01416_c_host
- dIDP [cytosol_host]: symbol C01344_c_host
- 4-Fumarylacetoacetate [cytosol_host]: symbol C01061_c_host
- D-Glycerate [cytosol_host]: symbol C00258_c_host
- Fatty acid [cytosol_host]: symbol C00162_c_host
- Nicotinamide D-ribonucleotide [cytosol_host]: symbol C00455_c_host
- dATP [cytosol_host]: symbol C00131_c_host
- L-Normetanephrine [cytosol_host]: symbol C05589_c_host
- 3beta-Hydroxyandrost-5-en-17-one [cytosol_host]: symbol C01227_c_host
- 5-Aminolevulinate [cytosol_host]: symbol C00430_c_host
- toxic nucleophile [cytosol_host]: symbol U00017_c_host
- D-myo-Inositol 1,4,5-trisphosphate [cytosol_host]: symbol C01245_c_host
- 4-Hydroxyphenylacetate [cytosol_host]: symbol C00642_c_host
- Anilide [cytosol_host]: symbol C01402_c_host
- UMP [cytosol_host]: symbol C00105_c_host
- Cytosine [cytosol_host]: symbol C00380_c_host
- L-Glutamine [blood]: symbol C00064_b
- L-Glutamine [cytosol_host]: symbol C00064_c_host
- 2-Deoxy-D-ribose 1-phosphate [cytosol_host]: symbol C00672_c_host
- CDP [cytosol_host]: symbol C00112_c_host
- Acetaldehyde [cytosol_host]: symbol C00084_c_host
- Methylmalonate [cytosol_host]: symbol C02170_c_host
- L-erythro-4-Hydroxyglutamate [cytosol_host]: symbol C05947_c_host
- sn-Glycerol 3-phosphate [cytosol_host]: symbol C00093_c_host
- Xanthosine 5'-phosphate [cytosol_host]: symbol C00655_c_host
- Protein [cytosol_host]: symbol C00017_c_host
- (9Z)-Hexadecenoyl-CoA [cytosol_host]: symbol U00066_c_host
- Acetyl-CoA [cytosol_host]: symbol C00024_c_host
- 2-Acetyl-1-alkyl-sn-glycero-3-phosphocholine [cytosol_host]: symbol C04598_c_host
- CMP [cytosol_host]: symbol C00055_c_host
- Indole-3-acetaldehyde [cytosol_host]: symbol C00637_c_host
- D-Galactose 1-phosphate [cytosol_host]: symbol C03384_c_host
- Biomass_c_host [cytosol_host]
- C16620_c_host [cytosol_host]
- O-1-Alk-1-enyl-2-acyl-sn-glycero-3-phosphoethanolamine [cytosol_host]: symbol C04756_c_host
- Insulin [cytosol_host]: symbol C00723_c_host
- Citrate [cytosol_host]: symbol C00158_c_host
- IDP [cytosol_host]: symbol C00104_c_host
- C16619_c_host [cytosol_host]
- dGTP [cytosol_host]: symbol C00286_c_host
- L-Methionine [blood]: symbol C00073_b
- L-Methionine [cytosol_host]: symbol C00073_c_host
- alpha,beta-Dihydroxyethyl-TPP [cytosol_host]: symbol C13378_c_host
- Fumarate [cytosol_host]: symbol C00122_c_host
- Hexadecanoic acid [blood]: symbol C00249_b
- Hexadecanoic acid [cytosol_host]: symbol C00249_c_host
- Protein disulfide [cytosol_host]: symbol C02582_c_host
- D-Glucose 6-phosphate [cytosol_host]: symbol C00092_c_host
- Riboflavin [blood]: symbol C00255_b
- Riboflavin [cytosol_host]: symbol C00255_c_host
- C16587_c_host [cytosol_host]
- alpha-D-Ribose 1-phosphate [cytosol_host]: symbol C00620_c_host
- 5-Methyltetrahydrofolate [cytosol_host]: symbol C00440_c_host
- 5-Methyltetrahydrofolate [blood]: symbol C00440_b
- XTP [cytosol_host]: symbol C00700_c_host
- D-Tagatose 1,6-bisphosphate [cytosol_host]: symbol C03785_c_host
- dADP [cytosol_host]: symbol C00206_c_host
- 2-Phosphoglycolate [cytosol_host]: symbol C00988_c_host
- trans-4-Hydroxy-L-proline [cytosol_host]: symbol C01157_c_host
- 5-(D-Galactosyloxy)-L-lysine-procollagen [cytosol_host]: symbol C04487_c_host
- active-glutathione-transferase [cytosol_host]: symbol U00053_c_host
- Inositol 1-phosphate [cytosol_host]: symbol C01177_c_host
- L-Arginine [blood]: symbol C00062_b
- L-Arginine [cytosol_host]: symbol C00062_c_host
- 1-(5'-Phosphoribosyl)-5-amino-4-imidazolecarboxamide [cytosol_host]: symbol C04677_c_host
- 6-Phospho-D-gluconate [cytosol_host]: symbol C00345_c_host
- Glycine [blood]: symbol C00037_b
- Glycine [cytosol_host]: symbol C00037_c_host
- L-Leucine [blood]: symbol C00123_b
- L-Leucine [cytosol_host]: symbol C00123_c_host
- Adenine [cytosol_host]: symbol C00147_c_host
- Stearoyl-CoA [cytosol_host]: symbol C00412_c_host
- Guanine [blood]: symbol C00242_b
- Guanine [cytosol_host]: symbol C00242_c_host
- 3-Methoxy-4-hydroxyphenylacetaldehyde [cytosol_host]: symbol C05581_c_host
- dTTP [cytosol_host]: symbol C00459_c_host
- Androst-4-ene-3,17-dione [cytosol_host]: symbol C00280_c_host
- L-Tyrosine [blood]: symbol C00082_b
- L-Tyrosine [cytosol_host]: symbol C00082_c_host
- Selenocysteine [cytosol_host]: symbol C05688_c_host
- 2-Amino-4-hydroxy-6-(erythro-1,2,3-trihydroxypropyl)dihydropteridine [cytosol_host]: symbol C04895_c_host
- N-Acetyl-D-galactosamine 6-phosphate [cytosol_host]: symbol C06376_c_host
- dAMP [cytosol_host]: symbol C00360_c_host
- Chloroacetaldehyde [cytosol_host]: symbol C06754_c_host
- 3-Methoxy-4-hydroxyphenylethyleneglycol [cytosol_host]: symbol C05594_c_host
- Selenomethionine [cytosol_host]: symbol C05335_c_host
- Phenol [cytosol_host]: symbol C00146_c_host
- N-Acetylimidazole [cytosol_host]: symbol C02560_c_host
- Prostaglandin E2 [cytosol_host]: symbol C00584_c_host
- AMP [cytosol_host]: symbol C00020_c_host
- 4-Hydroxyphenylacetaldehyde [cytosol_host]: symbol C03765_c_host
- Deoxyinosine [cytosol_host]: symbol C05512_c_host
- Pyrophosphate [cytosol_host]: symbol C00013_c_host
- beta-Alanine [cytosol_host]: symbol C00099_c_host
- D-Tagatose 6-phosphate [cytosol_host]: symbol C01097_c_host
- Triphosphate [cytosol_host]: symbol C00536_c_host
- Nicotinamide [blood]: symbol C00153_b
- Nicotinamide [cytosol_host]: symbol C00153_c_host
- Protein tyrosine phosphate [cytosol_host]: symbol C01167_c_host
- Homocarnosine [cytosol_host]: symbol C00884_c_host
- S-Adenosyl-L-methionine [cytosol_host]: symbol C00019_c_host
- Galactitol [blood]: symbol C01697_b
- Galactitol [cytosol_host]: symbol C01697_c_host
- Cyanide [cytosol_host]: symbol C00177_c_host
- 9-cis-Retinoic acid [cytosol_host]: symbol C15493_c_host
- L-Noradrenaline [cytosol_host]: symbol C00547_c_host
- dCDP [cytosol_host]: symbol C00705_c_host
- 10-Formyltetrahydrofolate [cytosol_host]: symbol C00234_c_host
- Orotidine 5'-phosphate [cytosol_host]: symbol C01103_c_host
- UTP [cytosol_host]: symbol C00075_c_host
- Uridine [blood]: symbol C00299_b
- Uridine [cytosol_host]: symbol C00299_c_host
- dTDP-galactose [cytosol_host]: symbol C02097_c_host
- 5-Phospho-alpha-D-ribose 1-diphosphate [blood]: symbol C00119_b
- 5-Phospho-alpha-D-ribose 1-diphosphate [cytosol_host]: symbol C00119_c_host
- 3alpha,7alpha-Dihydroxy-5beta-cholestanate [cytosol_host]: symbol C04554_c_host
- 3-Butynoate [cytosol_host]: symbol C06144_c_host
- C16591_c_host [cytosol_host]
- C16635_c_host [cytosol_host]
- (S)-1-Pyrroline-5-carboxylate [cytosol_host]: symbol C03912_c_host
- Thiopurine S-methylether [cytosol_host]: symbol C03542_c_host
- (3R)-beta-Leucine [cytosol_host]: symbol C02486_c_host
- 4-Nitrophenyl phosphate [cytosol_host]: symbol C03360_c_host
- Phosphatidylethanolamine [cytosol_host]: symbol C00350_c_host
- G00024_c_host [cytosol_host]
- 11-Deoxycorticosterone [cytosol_host]: symbol C03205_c_host
- D-Sedoheptulose 1,7-bisphosphate [cytosol_host]: symbol C00447_c_host
- Glutathione [blood]: symbol C00051_b
- Glutathione [cytosol_host]: symbol C00051_c_host
- L-Arabinose [blood]: symbol C00259_b
- L-Arabinose [cytosol_host]: symbol C00259_c_host
- C16615_c_host [cytosol_host]
- Inosine [blood]: symbol C00294_b
- Inosine [cytosol_host]: symbol C00294_c_host
- Oxygen [cytosol_host]: symbol C00007_c_host
- Thiosulfate [cytosol_host]: symbol C00320_c_host
- Dodecanoic acid [cytosol_host]: symbol C02679_c_host
- Dodecanoic acid [blood]: symbol C02679_b
- H+ [blood]: symbol C00080_b
- H+ [cytosol_host]: symbol C00080_c_host
- N-Acetylneuraminate 9-phosphate [cytosol_host]: symbol C06241_c_host
- 3-Sulfopyruvate [cytosol_host]: symbol C05528_c_host
- CoA [cytosol_host]: symbol C00010_c_host

Reactions
1. T38: Xanthine [blood] <=> Xanthine [cytosol_host]
2. R08385_c_host: NAD+ [cytosol_host] + H2O [cytosol_host] + C16681_c_host [cytosol_host] <=> 9-cis-Retinoic acid [cytosol_host] + H+ [cytosol_host] + NADH [cytosol_host]
3. R05168_c_host: H2O [cytosol_host] + N-Acetyl-D-galactosamine 6-phosphate [cytosol_host] <=> Acetate [cytosol_host] + D-Galactosamine 6-phosphate [cytosol_host]
4. R01855_c_host: H2O [cytosol_host] + dGTP [cytosol_host] <=> Pyrophosphate [cytosol_host] + dGMP [cytosol_host]
5. R03236_c_host: D-Tagatose 6-phosphate [cytosol_host] + ATP [cytosol_host] <=> ADP [cytosol_host] + D-Tagatose 1,6-bisphosphate [cytosol_host]
6. T49: Calcium [blood] <=> Calcium [cytosol_host]
7. R05119_c_host: 3-Butyn-1-al [cytosol_host] + NAD+ [cytosol_host] + H2O [cytosol_host] <=> 3-Butynoate [cytosol_host] + H+ [cytosol_host] + NADH [cytosol_host]
8. R01858_c_host: dGTP [cytosol_host] + Pyruvate [cytosol_host] <=> Phosphoenolpyruvate [cytosol_host] + dGDP [cytosol_host]
9. R00835_c_host: D-Glucose 6-phosphate [cytosol_host] + NADP+ [cytosol_host] <=> D-Glucono-1,5-lactone 6-phosphate [cytosol_host] + H+ [cytosol_host] + NADPH [cytosol_host]
10. R03293_c_host: trans-4-Hydroxy-L-proline [cytosol_host] + NADP+ [cytosol_host] <=> L-1-Pyrroline-3-hydroxy-5-carboxylate [cytosol_host] + H+ [cytosol_host] + NADPH [cytosol_host]
11. R08239_c_host: S-Adenosyl-L-methionine [cytosol_host] + 9-(5-Phospho-1-ribofuranosyl)-6-mercaptopurine [cytosol_host] <=> S-Adenosyl-L-homocysteine [cytosol_host] + C16615_c_host [cytosol_host]
12. R00161_c_host: FMN [cytosol_host] + ATP [cytosol_host] <=> Pyrophosphate [cytosol_host] + FAD [cytosol_host]
13. R01057_c_host: alpha-D-Ribose 1-phosphate [cytosol_host] <=> D-Ribose 5-phosphate [cytosol_host]
14. T83: Pyridoxal [blood] <=> Pyridoxal [cytosol_host]
15. T52: Choline [blood] <=> Choline [cytosol_host]
16. Q00014_c_host: H2O [cytosol_host] + 1-Radyl-2-acyl-sn-glycero-3-phosphocholine [cytosol_host] <=> 1-Organyl-2-lyso-sn-glycero-3-phosphocholine [cytosol_host] + Fatty acid [cytosol_host]
17. R00355_c_host: L-Aspartate [cytosol_host] + 2-Oxoglutarate [cytosol_host] <=> L-Glutamate [cytosol_host] + Oxaloacetate [cytosol_host]
18. R00896_c_host: L-Cysteine [cytosol_host] + 2-Oxoglutarate [cytosol_host] <=> L-Glutamate [cytosol_host] + Mercaptopyruvate [cytosol_host]
19. T56: Sodium [cytosol_host] + Potassium [blood] + ATP [cytosol_host] <=> Orthophosphate [cytosol_host] + Sodium [blood] + ADP [cytosol_host] + Potassium [cytosol_host]
20. R01093_c_host: D-Galactose [cytosol_host] + H+ [cytosol_host] + NADH [cytosol_host] <=> NAD+ [cytosol_host] + Galactitol [cytosol_host]
21. R07104_c_host: NAD+ [cytosol_host] + Chloral hydrate [cytosol_host] <=> Trichloroacetate [cytosol_host] + H+ [cytosol_host] + NADH [cytosol_host]
22. R02035_c_host: H2O [cytosol_host] + D-Glucono-1,5-lactone 6-phosphate [cytosol_host] <=> 6-Phospho-D-gluconate [cytosol_host]
23. R01049_c_host: D-Ribose 5-phosphate [cytosol_host] + ATP [cytosol_host] <=> AMP [cytosol_host] + 5-Phospho-alpha-D-ribose 1-diphosphate [cytosol_host]
24. T3: L-Arabinose [blood] <=> L-Arabinose [cytosol_host]
25. R00616_c_host: Thiamin diphosphate [cytosol_host] + ATP [cytosol_host] <=> Thiamin triphosphate [cytosol_host] + ADP [cytosol_host]
26. T25: L-Asparagine [blood] <=> L-Asparagine [cytosol_host]
27. R02585_c_host: H2O [cytosol_host] + Protein tyrosine phosphate [cytosol_host] <=> Orthophosphate [cytosol_host] + Protein tyrosine [cytosol_host]
28. R07145_c_host: NAD+ [cytosol_host] + L-Iditol [cytosol_host] <=> L-Sorbose [cytosol_host] + H+ [cytosol_host] + NADH [cytosol_host]
29. R02295_c_host: Orthophosphate [cytosol_host] + Nicotinate D-ribonucleoside [cytosol_host] <=> alpha-D-Ribose 1-phosphate [cytosol_host] + Nicotinate [cytosol_host]
30. R04404_c_host: 1-Phosphatidyl-D-myo-inositol 4,5-bisphosphate [cytosol_host] + H2O [cytosol_host] <=> Orthophosphate [cytosol_host] + 1-Phosphatidyl-1D-myo-inositol 4-phosphate [cytosol_host]
31. R04771_c_host: Selenomethionine [cytosol_host] + H2O [cytosol_host] + ATP [cytosol_host] <=> Pyrophosphate [cytosol_host] + Orthophosphate [cytosol_host] + Se-Adenosylselenomethionine [cytosol_host]
32. R05052_c_host: L-erythro-4-Hydroxyglutamate [cytosol_host] + 2-Oxoglutarate [cytosol_host] <=> L-Glutamate [cytosol_host] + D-4-Hydroxy-2-oxoglutarate [cytosol_host]
33. T59: Spermine [blood] <=> Spermine [cytosol_host]
34. R02294_c_host: Orthophosphate [cytosol_host] + N-Ribosylnicotinamide [cytosol_host] <=> Nicotinamide [cytosol_host] + alpha-D-Ribose 1-phosphate [cytosol_host]
35. Q00013_c_host: Glutathione [cytosol_host] + toxic nucleophile [cytosol_host] <=> R-S-Glutathione [cytosol_host] + active-glutathione-transferase [cytosol_host]
36. R04883_c_host: H2O [cytosol_host] + NADP+ [cytosol_host] + 3,4-Dihydroxymandelaldehyde [cytosol_host] <=> 3,4-Dihydroxymandelate [cytosol_host] + H+ [cytosol_host] + NADPH [cytosol_host]
37. T40: Cytidine [blood] <=> Cytidine [cytosol_host]
38. R00158_c_host: UMP [cytosol_host] + ATP [cytosol_host] <=> UDP [cytosol_host] + ADP [cytosol_host]
39. R01138_c_host: dATP [cytosol_host] + Pyruvate [cytosol_host] <=> dADP [cytosol_host] + Phosphoenolpyruvate [cytosol_host]
40. R01829_c_host: D-Sedoheptulose 1,7-bisphosphate [cytosol_host] <=> Glycerone phosphate [cytosol_host] + D-Erythrose 4-phosphate [cytosol_host]
41. R00352_c_host: CoA [cytosol_host] + Citrate [cytosol_host] + ATP [cytosol_host] <=> Orthophosphate [cytosol_host] + Acetyl-CoA [cytosol_host] + Oxaloacetate [cytosol_host] + ADP [cytosol_host]
42. R00004_c_host: Pyrophosphate [cytosol_host] + H2O [cytosol_host] <=> 2 Orthophosphate [cytosol_host]
43. Q00018_c_host: H2O [cytosol_host] + (R)-S-Lactoylglutathione [cytosol_host] <=> (R)-Lactate [cytosol_host] + Glutathione [cytosol_host] + active-glyoxalase-II [cytosol_host]
44. T86: Nicotinamide [blood] <=> Nicotinamide [cytosol_host]
45. R01091_c_host: L-Leucine [cytosol_host] <=> (3R)-beta-Leucine [cytosol_host]
46. R03406_c_host: NAD+ [cytosol_host] + Androst-5-ene-3beta,17beta-diol [cytosol_host] <=> H+ [cytosol_host] + NADH [cytosol_host] + 3beta-Hydroxyandrost-5-en-17-one [cytosol_host]
47. T79: Lipoate [blood] <=> Lipoate [cytosol_host]
48. R01758_c_host: NAD+ [cytosol_host] + L-Arabitol [cytosol_host] <=> L-Arabinose [cytosol_host] + H+ [cytosol_host] + NADH [cytosol_host]
49. R00137_c_host: Nicotinamide D-ribonucleotide [cytosol_host] + ATP [cytosol_host] <=> Pyrophosphate [cytosol_host] + NAD+ [cytosol_host]
50. R01280_c_host: CoA [cytosol_host] + Hexadecanoic acid [cytosol_host] + ATP [cytosol_host] <=> Pyrophosphate [cytosol_host] + AMP [cytosol_host] + Palmitoyl-CoA [cytosol_host]
51. T17: L-Serine [blood] <=> L-Serine [cytosol_host]
52. T11: L-Alanine [blood] <=> L-Alanine [cytosol_host]
53. R02940_c_host: NAD+ [cytosol_host] + H2O [cytosol_host] + 2-Propyn-1-al [cytosol_host] <=> Propynoate [cytosol_host] + H+ [cytosol_host] + NADH [cytosol_host]
54. T88: 5-Methyltetrahydrofolate [blood] <=> 5-Methyltetrahydrofolate [cytosol_host]
55. T61: Glutathione [blood] <=> Glutathione [cytosol_host]
56. R04888_c_host: NAD+ [cytosol_host] + H2O [cytosol_host] + 3-Methoxy-4-hydroxyphenylacetaldehyde [cytosol_host] <=> Homovanillate [cytosol_host] + H+ [cytosol_host] + NADH [cytosol_host]
57. R02027_c_host: H2O [cytosol_host] + Phosphatidylglycerol [cytosol_host] <=> 1,2-Diacyl-sn-glycerol [cytosol_host] + sn-Glycerol 3-phosphate [cytosol_host]
58. R01827_c_host: (2R)-2-Hydroxy-3-(phosphonooxy)-propanal [cytosol_host] + D-Sedoheptulose 7-phosphate [cytosol_host] <=> D-Erythrose 4-phosphate [cytosol_host] + D-Fructose 6-phosphate [cytosol_host]
59. T20: L-Phenylalanine [blood] <=> L-Phenylalanine [cytosol_host]
60. R01969_c_host: Orthophosphate [cytosol_host] + Deoxyguanosine [cytosol_host] <=> 2-Deoxy-D-ribose 1-phosphate [cytosol_host] + Guanine [cytosol_host]
61. R08220_c_host: Capecitabine [cytosol_host] <=> C16635_c_host [cytosol_host]
62. R06524_c_host: 3,4-Dihydroxyphenylacetate [cytosol_host] + S-Adenosyl-L-methionine [cytosol_host] <=> S-Adenosyl-L-homocysteine [cytosol_host] + 3-Methoxy-4-hydroxyphenylacetate [cytosol_host]
63. T30: L-Proline [blood] <=> L-Proline [cytosol_host]
64. R01056_c_host: D-Ribose 5-phosphate [cytosol_host] <=> D-Ribulose 5-phosphate [cytosol_host]
65. R00725_c_host: D-Glucose [cytosol_host] + ITP [cytosol_host] <=> D-Glucose 6-phosphate [cytosol_host] + IDP [cytosol_host]
66. R01515_c_host: H2O [cytosol_host] + 3-Phospho-D-glyceroyl phosphate [cytosol_host] <=> Orthophosphate [cytosol_host] + 3-Phospho-D-glycerate [cytosol_host]
67. R00190_c_host: Pyrophosphate [cytosol_host] + AMP [cytosol_host] <=> 5-Phospho-alpha-D-ribose 1-diphosphate [cytosol_host] + Adenine [cytosol_host]
68. R06861_c_host: D-Xylulose 5-phosphate [cytosol_host] + Thiamin diphosphate [cytosol_host] <=> alpha,beta-Dihydroxyethyl-TPP [cytosol_host] + (2R)-2-Hydroxy-3-(phosphonooxy)-propanal [cytosol_host]
69. R03486_c_host: beta-D-Galactosyl-1,4-beta-D-glucosylceramide [cytosol_host] + UDP-D-galactose [cytosol_host] <=> UDP [cytosol_host] + Trihexosylceramide [cytosol_host]
70. R00113_c_host: H2O2 [cytosol_host] + H+ [cytosol_host] + NADPH [cytosol_host] <=> 2 H2O [cytosol_host] + NADP+ [cytosol_host]
71. R02678_c_host: NAD+ [cytosol_host] + H2O [cytosol_host] + Indole-3-acetaldehyde [cytosol_host] <=> Indole-3-acetate [cytosol_host] + H+ [cytosol_host] + NADH [cytosol_host]
72. R01086_c_host: N-(L-Arginino)succinate [cytosol_host] <=> Fumarate [cytosol_host] + L-Arginine [cytosol_host]
73. R04378_c_host: Pyrophosphate [cytosol_host] + 1-(5'-Phosphoribosyl)-5-amino-4-imidazolecarboxamide [cytosol_host] <=> 5-Phospho-alpha-D-ribose 1-diphosphate [cytosol_host] + 5-Amino-4-imidazolecarboxyamide [cytosol_host]
74. R01330_c_host: D-Mannose [cytosol_host] + dATP [cytosol_host] <=> D-Mannose 6-phosphate [cytosol_host] + dADP [cytosol_host]
75. R01752_c_host: NAD+ [cytosol_host] + H2O [cytosol_host] + D-Glyceraldehyde [cytosol_host] <=> D-Glycerate [cytosol_host] + H+ [cytosol_host] + NADH [cytosol_host]
76. R01130_c_host: IMP [cytosol_host] + NAD+ [cytosol_host] + H2O [cytosol_host] <=> H+ [cytosol_host] + NADH [cytosol_host] + Xanthosine 5'-phosphate [cytosol_host]
77. R03430_c_host: H2O [cytosol_host] + 1D-myo-Inositol 1,3,4,5-tetrakisphosphate [cytosol_host] <=> Orthophosphate [cytosol_host] + 1D-myo-Inositol 1,3,4-trisphosphate [cytosol_host]
78. R00426_c_host: H2O [cytosol_host] + GTP [cytosol_host] <=> Pyrophosphate [cytosol_host] + GMP [cytosol_host]
79. T77: (9Z)-Octadecenoic acid [blood] <=> (9Z)-Octadecenoic acid [cytosol_host]
80. R08238_c_host: 5-Phospho-alpha-D-ribose 1-diphosphate [cytosol_host] + C16614_c_host [cytosol_host] <=> Pyrophosphate [cytosol_host] + C16615_c_host [cytosol_host]
81. T73: Tetradecanoic acid [blood] <=> Tetradecanoic acid [cytosol_host]
82. R00760_c_host: D-Fructose [cytosol_host] + ATP [cytosol_host] <=> D-Fructose 6-phosphate [cytosol_host] + ADP [cytosol_host]
83. R01965_c_host: D-Glucosamine [cytosol_host] + dATP [cytosol_host] <=> dADP [cytosol_host] + D-Glucosamine 6-phosphate [cytosol_host]
84. R00955_c_host: UDP-glucose [cytosol_host] + D-Galactose 1-phosphate [cytosol_host] <=> D-Glucose 1-phosphate [cytosol_host] + UDP-D-galactose [cytosol_host]
85. R00876_c_host: ITP [cytosol_host] + D-Fructose [cytosol_host] <=> D-Fructose 6-phosphate [cytosol_host] + IDP [cytosol_host]
86. R02584_c_host: Protein tyrosine [cytosol_host] + ATP [cytosol_host] <=> Protein tyrosine phosphate [cytosol_host] + ADP [cytosol_host]
87. R04892_c_host: H2O [cytosol_host] + NADP+ [cytosol_host] + 3-Methoxy-4-hydroxyphenylglycolaldehyde [cytosol_host] <=> 3-Methoxy-4-hydroxymandelate [cytosol_host] + H+ [cytosol_host] + NADPH [cytosol_host]
88. R00257_c_host: H2O [cytosol_host] + L-Glutamine [cytosol_host] + Deamino-NAD+ [cytosol_host] + ATP [cytosol_host] <=> L-Glutamate [cytosol_host] + Pyrophosphate [cytosol_host] + AMP [cytosol_host] + NAD+ [cytosol_host]
89. R00156_c_host: UDP [cytosol_host] + ATP [cytosol_host] <=> UTP [cytosol_host] + ADP [cytosol_host]
90. R01857_c_host: dGDP [cytosol_host] + ATP [cytosol_host] <=> dGTP [cytosol_host] + ADP [cytosol_host]
91. R00831_c_host: Glycine [cytosol_host] + Succinyl-CoA [cytosol_host] <=> CoA [cytosol_host] + 2-Amino-3-oxoadipate [cytosol_host]
92. R03024_c_host: H2O [cytosol_host] + 4-Nitrophenyl phosphate [cytosol_host] <=> Orthophosphate [cytosol_host] + 4-Nitrophenol [cytosol_host]
93. R03394_c_host: H2O [cytosol_host] + D-myo-Inositol 1,4,5-trisphosphate [cytosol_host] <=> Orthophosphate [cytosol_host] + 1D-myo-Inositol 1,4-bisphosphate [cytosol_host]
94. R02484_c_host: Orthophosphate [cytosol_host] + Deoxyuridine [cytosol_host] <=> 2-Deoxy-D-ribose 1-phosphate [cytosol_host] + Uracil [cytosol_host]
95. R00710_c_host: NAD+ [cytosol_host] + H2O [cytosol_host] + Acetaldehyde [cytosol_host] <=> Acetate [cytosol_host] + H+ [cytosol_host] + NADH [cytosol_host]
96. R00278_c_host: Oxygen [cytosol_host] + Pyridoxine phosphate [cytosol_host] <=> Pyridoxal phosphate [cytosol_host] + H2O2 [cytosol_host]
97. R03106_c_host: Mercaptopyruvate [cytosol_host] + Hydrogen cyanide [cytosol_host] <=> Thiocyanate [cytosol_host] + Pyruvate [cytosol_host]
98. R01134_c_host: IMP [cytosol_host] + NH3 [cytosol_host] + NADP+ [cytosol_host] <=> GMP [cytosol_host] + H+ [cytosol_host] + NADPH [cytosol_host]
99. T7: Galactitol [blood] <=> Galactitol [cytosol_host]
100. R00548_c_host: H2O [cytosol_host] + FMN [cytosol_host] <=> Orthophosphate [cytosol_host] + Riboflavin [cytosol_host]
101. T34: Guanosine [blood] <=> Guanosine [cytosol_host]
102. R00342_c_host: NAD+ [cytosol_host] + (S)-Malate [cytosol_host] <=> Oxaloacetate [cytosol_host] + H+ [cytosol_host] + NADH [cytosol_host]
103. R05705_c_host: Reduced FMN [cytosol_host] + NAD+ [cytosol_host] <=> FMN [cytosol_host] + H+ [cytosol_host] + NADH [cytosol_host]
104. R04903_c_host: NAD+ [cytosol_host] + H2O [cytosol_host] + 5-Hydroxyindoleacetaldehyde [cytosol_host] <=> NADH [cytosol_host] + H+ [cytosol_host] + 5-Hydroxyindoleacetate [cytosol_host]
105. T48: Magnesium [blood] <=> Magnesium [cytosol_host]